microRNA: kshv-miR-K12-3-5p
Species: Homo sapiens
Database: miRTarBase
Content: experimentally tested microRNA to target interactions; genes are those of the organism named

Repressed targets with strong evidence (2):
- SNU13 (small nuclear ribonucleoprotein 13): Immunoprecipitaion, Luciferase reporter assay, Microarray, qRT-PCR, Other; PMID 20413099
- LRRC8D (leucine rich repeat containing 8 VRAC subunit D): Immunoprecipitaion, Luciferase reporter assay, Microarray, qRT-PCR, Other (site AUGCUGCCGCUACUGAAUGUU); PMID 20413099
